Organism: Homo sapiens

Regulation collected from pathway and interaction resources:
1. E2F4 (Transcription factor E2F4) regulates transcription of [this gene product] [HTRIdb; PMID 17531812]
2. MYC (Myc proto-oncogene protein) induces transcription of [this gene product] [DoRothEA-A, HTRI, HTRIdb, RegNetwork, TRED, DoRothEA confidence A; PMID 12695333]
3. Binding partners, no direction known: XRCC6 [HPRD, SPIKE; PMID 16169070, 16713569]; ZFYVE9 [HPRD, SPIKE; PMID 15231748, 16713569]

Intercellular roles and location: intracellular

Target: NIT1
Identifier: Q86X76
Protein name: Deaminated glutathione amidase